MNXR105937: Amino Acid-Polyamine-Organocation (APC)

Reaction: L-serine [side 1] + L-ornithine [side 2] = L-serine [side 2] + L-ornithine [side 1]
Mass and charge balanced. Transport between compartments.
Compounds:
- L-serine (MNXM737787; chebi:33384), C3H7NO3, charge 0, SMILES [NH3+][C@@H](CO)C(=O)[O-]
- L-ornithine (MNXM741175; chebi:46911), C5H13N2O2, charge 1, SMILES [NH3+]CCC[C@H]([NH3+])C(=O)[O-]
EC numbers: 2.A.3.8.15

The same reaction in each source database:
- BiGG r2027 (Amino Acid-Polyamine-Organocation (APC)): Ornithine [cytosol] + L-Serine [extracellular] = L-Serine [cytosol] + Ornithine [extracellular]
- VMH r2027: L-serine [cytosol] + Ornithine [extracellular] => Ornithine [cytosol] + L-serine [extracellular]
